CHD6 (Homo sapiens): relations recorded in Comparative Toxicogenomics Database
Pathway Commons computed the links between genes from records about chemicals. Many just mean that two genes share a chemical or a treatment in the cited papers.

CHD6 has its expression controlled by PIK3CA [PMID 20453058].
CHD6 has its state changed by AQP7 [PMID 11972053, 32406909]; AQP9 [PMID 11972053, 19341753, 32406909]; AS3MT [PMID 28537708, 32406909]; CTSL [PMID 23968587, 32406909]; GSTO1 [PMID 16930657, 32406909]; PNP [PMID 12928150, 19248796, 32406909]; SLCO1B1 [PMID 16479312, 32406909].
CHD6 is affected by (-)-epigallocatechin 3-gallate [PMID 22079256]; 5-aza-2'-deoxycytidine [PMID 18577749]; CGP 52608 [PMID 28238834]; FR900359 [PMID 37730182]; aflatoxin B1 [PMID 27153756]; aristolochic acid A [PMID 33212167]; arsenite(3-) [PMID 32406909]; atrazine [PMID 22378314, 25929836]; benzo[a]pyrene [PMID 27901495]; benzo[a]pyrene diol epoxide I [PMID 19150397, 26238291]; bisphenol A [PMID 31601247]; caffeine [PMID 35688186]; cisplatin [PMID 27594783]; coumestrol [PMID 19167446]; cyclosporin A [PMID 25562108]; dicrotophos [PMID 28302478]; leflunomide [PMID 28988120]; methotrexate [PMID 24449571]; potassium chromate [PMID 22079256]; silicon dioxide [PMID 34973136]; trichostatin A [PMID 24935251]; valproic acid [PMID 23179753, 28001369, 29154799].
CHD6 is in a complex with G3BP1; RORA.